(Z)-2-aminoethene-1-sulfonate + H(+) = 2-oxoethane-1-sulfonamide
Rhea reaction RHEA:82023

Participants:
- (Z)-2-aminoethene-1-sulfonate: CHEBI:231959; formula C2H4NO3S, charge -1; SMILES N/C=C\S(=O)(=O)[O-]
- H(+) [hydron]: CHEBI:15378; formula H, charge 1; SMILES [H+]
- 2-oxoethane-1-sulfonamide: CHEBI:231960; formula C2H5NO3S, charge 0; SMILES NS(=O)(=O)CC=O
Reaction SMILES (left to right): N/C=C\S(=O)(=O)[O-].[H+]>>[H]C(=O)CS(N)(=O)=O
Status: approved, chemically balanced.
Cross-references: MetaCyc RXN-24592; KEGG R13407
Comment: RHEA:82023 part of RHEA:81871 This reaction can occur spontaneously. (Z)-2-aminoethene-1-sulfonate is unstable and undergoes an intramolecular rearrangement in which the amino group moves onto the oxidized sulfur atom, displacing an oxygen atom in the form of a water molecule and forming an SN bond. Another water molecule (not shown in the reaction) donates an oxygen atom that replaces the nitrogen at the other end of the molecule.

Enzymes curated in Swiss-Prot (1 proteins, 1 organisms):
- Streptomyces sp: sbzM, 2-oxoethane-1-sulfonamide synthase (P0DY49; physiological direction left-to-right; experimental; PMID:30643149)

Literature: PMID:30643149
